MNXR113536: (2R,3S)-3-isopropylmalate hydro-lyase (2-isopropylmaleate-forming)

Reaction: (2S)-2-isopropylmalate (MNXM730929) = (2R,3S)-3-isopropylmalate (MNXM741109)
Mass and charge balanced.
EC numbers: 4.2.1.33 (3-isopropylmalate dehydratase)

The same reaction in each source database:
- KEGG R10170 ((2R,3S)-3-isopropylmalate hydro-lyase (2-isopropylmaleate-forming)): (2R,3S)-3-Isopropylmalate <=> alpha-Isopropylmalate
- MetaCyc RXN-13163: (2R,3S)-3-isopropylmalate <=> (2S)-2-isopropylmalate
- Rhea 32287: (2R,3S)-3-isopropylmalate = (2S)-2-isopropylmalate
- ModelSEED rxn12193 (3-isopropylmalate dehydratase; RXN-13163.c): 2-Isopropylmalate = 3-Isopropylmalate
